Astrocytic autophagy at the neurovascular interface
Targeting autophagy in astrocytes: a potential for neurodegenerative disease intervention. Maja Potokar, et al. Front Cell Neurosci. 2025;19(NA). PMC12066609, F1

Astrocytic autophagy at the neurovascular interface. The neurovascular unit (NVU) consists of neurons, astrocytes, capillaries lined by endothelial cells, and the perivascular space in between. Neurotransmitters (e.g., glutamate), ions, metabolites (e.g., lactate) and cytokines (e.g., IL-18 and IL-1β) released into the perivascular space by either neurons or astrocytes influence processes in both cell types in a bidirectional manner, including the regulation of autophagy. In astrocytes, autophagy regulates the availability of recycled proteins, influencing the expression of ion channels and transporters (e.g., SNAT, EEAT, MCT, GLUT1) in the plasma membrane. This affects the uptake of key transmitters and metabolites such as glutamate and glucose, as well as the release of glutamine and lactate from astrocytes (pathway 1). Mitophagy, a specific form of autophagy, affects mitochondrial homeostasis and regulates cholesterol and lipid synthesis, as well as the cytoplasmic pool of lactate and glutamine in astrocytes (pathway 2). Additionally, inhibition of autophagy in astrocytes activates the NLRP3 inflammasome, promoting the cleavage of pro-IL-18 and pro-IL-1β into their active forms via caspase1 activation (pathway 3). IL-18 and IL-1β are predominantly released into the extracellular space by exocytosis, modulating inflammation through autocrine and paracrine signaling. Systemically administered autophagy modulators (e.g., rapamycin, simvastatin, everolimus, temsirolimus, BCN4, NMN, berberine, astragalin, resveratrol) permeate through the endothelial cells into the perivascular space and act on neurons and astrocytes. By modulating autophagy in both cell types, these compounds can influence intercellular signaling and neuronal function. GLUT1, Glucose transporter type 1; SNAT, Sodium-coupled neutral amino acid transporter; EEAT, Excitatory amino acid transporter; MCT, Monocarboxylate transporter; BCN4, Beclin 1-derived peptide; NMN, nicotinamide mononucleotide

Candidate Homo sapiens genes, from OCR of the figure and alias matching: AANAT, SLC2A1, SLC16A1, MCAT, MCPH1, IL18, ATP8A2, NLRP3
